Pathway: chlorophyll biosynthesis
Organism: Cannabis sativa (Hemp) (Marijuana)

Class: Porphyrin-containing compound metabolism

Member: Isopentenyl-diphosphate Delta-isomerase 1, chloroplastic, gene IDI, UniProt A0A7C9FSB8, EC 5.3.3.2
  isopentenyl diphosphate => dimethylallyl diphosphate [RHEA:23284]
  Cofactors: Mg(2+)
  Location: Plastid, chloroplast
  Function: Catalyzes the 1,3-allylic rearrangement of the homoallylic substrate isopentenyl (IPP) to its highly electrophilic allylic isomer, dimethylallyl diphosphate (DMAPP).
  Evidence for the pathway: curator inference
